Symphony of nanomaterials and immunotherapy based on the cancer–immunity cycle
Symphony of nanomaterials and immunotherapy based on the cancer–immunity cycle. Qianqian Li, et al. Acta Pharm Sin B. 2022 Jan;12(1):107-134. PMC8799879, F1

Adaptive immunity in cancer therapy. Humoral immunity: APCs take up and present antigens by MHC II molecules to activate CD 4+ T cells; CD4+ T cells present antigens to B cells, resulting in the secretion of antigen-specific antibodies; antibodies associate with antigens and co-precipitate for digestion by macrophages or induce ADCC effect mediated by NK cells. Cellular immunity: cancer cells are engulfed by APCs; APCs cross-present antigens to naïve CD8+ T cells by MHC I molecules, which is accompanied by CTLA-4 expression on primed CD8+ T cells; primed CD8+ T cells recognize cancer cells via an MHC I/antigen complex and kill cells via the perforin, granzyme and Fas/FasL pathway; however, the association of CTLA-4 or PD-1 with their ligands can induce the dysfunction of primed CD8+ T cells.

Automatic matches of the figure's words to Homo sapiens gene names (unchecked): FAS, APCS, CD4, CD80, CD86, CD28
Automatic matches of the figure's words to Mus musculus gene names (unchecked): fc, Fas, Fasl, Apcs, Cd4, Cd80, Cd86, Cd28
